Text mining of the figure suggests these Homo sapiens genes: GFPT1, GBGT1

Caption: Feedback inhibition of the HBP by UDP-GlcNAc and potentially by the corresponding donor sugars of MCRs. A) UDP-GlcNAc and other endogenous nucleotide donor sugars are biosynthesized from fructose-6-phosphate by the HBP. The rate-determining enzyme in this pathway, GFAT, can be feedback inhibited by UDP-GlcNAc to control flux through the HBP.B) Several azide- or alkyne-bearing monosaccharides have been developed as MCRs for different types of protein glycosylation, but it is unknown whether their UDP derivatives can also inhibit GFAT.
Paper: Azide- and Alkyne-Bearing Metabolic Chemical Reporters of Glycosylation Show Structure-Dependent Feedback Inhibition of the Hexosamine Biosynthetic Pathway. Lisa A. Walter, et al. Chembiochem. 2018 Sep 17;19(18):1918-1921. PMC6261355, Scheme 1
Pathway figure: Feedback inhibition of the HBP by UDP-GlcNAc and potentially by the corresponding donor sugars of MCRs
